PIK3CG (phosphatidylinositol-4,5-bisphosphate 3-kinase catalytic subunit gamma)
Homo sapiens, Phospho.ELM

Substrates and sites (1):
- PIK3CG (phosphatidylinositol-4,5-bisphosphate 3-kinase catalytic subunit gamma): S1101
